Pathway: pyridoxal 5'-phosphate salvage
Organism: Shewanella sp. (strain W3-18-1)

Class: Cofactor metabolism

Sub-pathway: pyridoxal 5'-phosphate from pyridoxamine 5'-phosphate
Step 1 of 1: Pyridoxine/pyridoxamine 5'-phosphate oxidase, gene pdxH (Sputw3181_2377), UniProt A1RKK6, EC 1.4.3.5
  pyridoxamine 5'-phosphate + O2 + H2O = pyridoxal 5'-phosphate + H2O2 + NH4(+) [RHEA:15817]
  pyridoxine 5'-phosphate + O2 = pyridoxal 5'-phosphate + H2O2 [RHEA:15149]
  Cofactors: FMN
  Evidence for the pathway: by sequence model

Sub-pathway: pyridoxal 5'-phosphate from pyridoxine 5'-phosphate
Step 1 of 1: Pyridoxine/pyridoxamine 5'-phosphate oxidase, gene pdxH (Sputw3181_2377), UniProt A1RKK6, EC 1.4.3.5
  pyridoxamine 5'-phosphate + O2 + H2O = pyridoxal 5'-phosphate + H2O2 + NH4(+) [RHEA:15817]
  pyridoxine 5'-phosphate + O2 = pyridoxal 5'-phosphate + H2O2 [RHEA:15149]
  Cofactors: FMN
  Function: Catalyzes the oxidation of either pyridoxine 5'-phosphate (PNP) or pyridoxamine 5'-phosphate (PMP) into pyridoxal 5'-phosphate (PLP).
  Evidence for the pathway: by sequence model
